Possible Homo sapiens genes, matched automatically to the figure's text: MMP9, MMP2, ADRB2, DRD2, EGFR, NLRP3
Possible Mus musculus genes, matched automatically to the figure's text: Mmp9, Mmp2, Adrb2, Drd2, Egfr, Nlrp3, ap

Caption: Schematic representation summarizes the DRD2 and ADRB2 signaling in digestive disease. Activated ADRB2 induced pancreatic cancer cell invasion by accumulation of cAMP, promoted gastric cancer proliferation and anti-apoptosis through inducing autophagy. Also, it promoted gastric cancer progression metastasis, angiogenesis via VEGFR-2. The DRD2 signaling activates PP2A and inhibited the phosphorylation of Akt and NF-kappa B to control inflammation, However, it promoted pancreatic cancer, the underlying mechanism is unknown. Besides, it inhibits tumor angiogenesis by inhibiting VEGFR-2 phosphorylation in gastric cancer endothelial cells. DRD2 activation suppresses gastric cancer cell invasion and migration via inhibition of EGFR/AKT/MMP-13 pathway. Moreover, it downregulated VEGFR1, p-ERK and pJNK to ameliorate liver cancer progression.
Paper: Pathophysiologic Role of Neurotransmitters in Digestive Diseases. Xiaoxu Yang, et al. Front Physiol. 2021;12:567650. PMC8236819, F2
Pathway figure: Pathophysiologic Role of Neurotransmitters in Digestive Diseases
